CellML model, repository biosimulations/biosimulations-physiome: Limit cycle models for circadian rhythms based on transcriptional regulation in Drosophila and Neurospora

Publication: PMID 10643740

This is an import for the model "leloup_1999_1.1model.cellml". It is used to define a reoccuring structure within the model and may be used for multiple equations in the model. This file is known to run only in OpenCell in conjunction with the base file.
The original paper reference is cited below:
Limit Cycle Models for Circadian Rhythms Based on Transcriptional Regulation in Drosophila and Neurospora, Jean-Christophe Leloup, Didier Gonze, and Albert Goldbeter, 1999, Journal of Biological Rhythms, 14, 433-448. PubMed ID: 10643740

Component interface
  values: Y1 = Y1_init nanomolar
  d(Y1)/dtime = V1 * Y0 / (K1 + Y0) + V4 * Y2 / (K4 + Y2) - (V2 * Y1 / (K2 + Y1) + V3 * Y1 / (K3 + Y1) + kd * Y1)